L-lactate dehydrogenase
Rhea reaction RHEA:23444

Enzyme classification: EC 1.1.1.27, L-lactate dehydrogenase
Equation: (S)-lactate + NAD(+) = pyruvate + NADH + H(+)
Left side:
- (S)-lactate: CHEBI:16651; formula C3H5O3, charge -1; SMILES C[C@H](O)C(=O)[O-]
- NAD(+) [NAD(1−)]: CHEBI:57540; formula C21H26N7O14P2, charge -1; SMILES NC(=O)c1ccc[n+]([C@@H]2O[C@H](COP(=O)([O-])OP(=O)([O-])OC[C@H]3O[C@@H](n4cnc5c(N)ncnc54)[C@H](O)[C@@H]3O)[C@@H](O)[C@H]2O)c1
Right side:
- pyruvate: CHEBI:15361; formula C3H3O3, charge -1; SMILES CC(=O)C(=O)[O-]
- NADH [NADH(2−)]: CHEBI:57945; formula C21H27N7O14P2, charge -2; SMILES NC(=O)C1=CN([C@@H]2O[C@H](COP(=O)([O-])OP(=O)([O-])OC[C@H]3O[C@@H](n4cnc5c(N)ncnc54)[C@H](O)[C@@H]3O)[C@@H](O)[C@H]2O)C=CC1
- H(+) [hydron]: CHEBI:15378; formula H, charge 1; SMILES [H+]
Reaction SMILES (left to right): C[C@H](O)C(=O)[O-].NC(=O)C1=CC=C[N+]([C@@H]2O[C@H](COP(=O)([O-])OP(=O)([O-])OC[C@H]3O[C@@H](N4C=NC5=C4N=CN=C5N)[C@H](O)[C@@H]3O)[C@@H](O)[C@H]2O)=C1>>CC(=O)C(=O)[O-].NC(=O)C1=CN([C@@H]2O[C@H](COP(=O)([O-])OP(=O)([O-])OC[C@H]3O[C@@H](N4C=NC5=C4N=CN=C5N)[C@H](O)[C@@H]3O)[C@@H](O)[C@H]2O)C=CC1.[H+]
Status: approved, chemically balanced.
Gene Ontology function: GO:0004459 L-lactate dehydrogenase (NAD+) activity
Cross-references: Reactome R-HSA-70510.8; Reactome R-HSA-6807826.6; Reactome R-HSA-71849.9; MetaCyc L-LACTATE-DEHYDROGENASE-RXN; KEGG R00703
Specific form of: a (2S)-2-hydroxycarboxylate + NAD(+) = a 2-oxocarboxylate + NADH + H(+) (RHEA:34555)

Enzymes curated in Swiss-Prot (312 proteins, 240 organisms):
- Deinococcus radiodurans (strain ATCC 13939 / DSM 20539 / JCM 16871 / CCUG 27074 / LMG 4051 / NBRC 15346 / NCIMB 9279 / VKM B-1422 / R1): ldh, L-lactate dehydrogenase (P50933; experimental; PMID:17936781)
- Homo sapiens (Human): LDHA, L-lactate dehydrogenase A chain (P00338; physiological direction left-to-right and right-to-left; experimental; PMID:11276087, PMID:35646544); LDHB, L-lactate dehydrogenase B chain (P07195; physiological direction left-to-right and right-to-left; experimental; PMID:11276087, PMID:27618187, PMID:35646544); LDHC, L-lactate dehydrogenase C chain (P07864; physiological direction right-to-left; experimental; PMID:35646544); LDHAL6A, L-lactate dehydrogenase A-like 6A (Q6ZMR3; physiological direction left-to-right and right-to-left; experimental; PMID:18351441); LDHAL6B, L-lactate dehydrogenase A-like 6B (Q9BYZ2; by similarity)
- Lacticaseibacillus casei (Lactobacillus casei): ldh, L-lactate dehydrogenase (P00343; experimental; PMID:14601, PMID:7766183, PMID:19787773)
- Lactiplantibacillus pentosus (Lactobacillus pentosus): ldh, L-lactate dehydrogenase (P56511; experimental; PMID:1425707)
- Lactobacillus helveticus (Lactobacillus suntoryeus): ldh, L-lactate dehydrogenase (O32765; experimental; PMID:9212432)
- Lactococcus lactis subsp. cremoris (strain NZ9000): ldh, L-lactate dehydrogenase (D8KFT1; experimental; PMID:12867459)
- Methanocaldococcus jannaschii (strain ATCC 43067 / DSM 2661 / JAL-1 / JCM 10045 / NBRC 100440) (Methanococcus jannaschii): comC, L-sulfolactate dehydrogenase (Q58820; experimental; PMID:11451450)
- Mus musculus (Mouse): Ldhc, L-lactate dehydrogenase C chain (P00342; physiological direction left-to-right and right-to-left; experimental; PMID:18367675, PMID:40638696); Ldha, L-lactate dehydrogenase A chain (P06151; physiological direction left-to-right and right-to-left; by similarity); Ldhb, L-lactate dehydrogenase B chain (P16125; physiological direction left-to-right and right-to-left; by similarity)
- Pediococcus acidilactici: ldh, L-lactate dehydrogenase (Q59645; experimental; PMID:7887607)
- Plasmodium berghei (strain Anka): LDH, L-lactate dehydrogenase (Q7SI97; experimental; PMID:12967707)
- Selenomonas ruminantium: ldh, L-lactate dehydrogenase (Q9EVR0; experimental; PMID:11821921)
- Thermotoga maritima (strain ATCC 43589 / DSM 3109 / JCM 10099 / NBRC 100826 / MSB8): ldh, L-lactate dehydrogenase (P16115; experimental; PMID:2318202)
- Thermus aquaticus: ldh, L-lactate dehydrogenase (P13715; experimental; PMID:4019440)
- Thermus caldophilus: ldh, L-lactate dehydrogenase (P06150; experimental; PMID:25258319, PMID:3377774, PMID:6499843)
- Thermus thermophilus (strain ATCC 27634 / DSM 579 / HB8): ldh, L-lactate dehydrogenase (Q5SJA1; experimental; PMID:17936781)
- Acetivibrio thermocellus (strain ATCC 27405 / DSM 1237 / JCM 9322 / NBRC 103400 / NCIMB 10682 / NRRL B-4536 / VPI 7372) (Clostridium thermocellum): ldh, L-lactate dehydrogenase (Q8KQC4; by sequence model)
- Alligator mississippiensis (American alligator): LDHB, L-lactate dehydrogenase B chain (Q9PW05; physiological direction left-to-right and right-to-left; by similarity); LDHA, L-lactate dehydrogenase A chain (Q9PW06; physiological direction left-to-right and right-to-left; by similarity)
- Ambystoma mexicanum (Axolotl): LDHA, L-lactate dehydrogenase A chain (Q9W7M6; physiological direction left-to-right and right-to-left; by similarity)
- Anas platyrhynchos (Mallard) (Anas boschas): LDHB, L-lactate dehydrogenase B chain (P13743; physiological direction left-to-right and right-to-left; by similarity)
- Anguilla rostrata (American eel) (Muraena rostrata): ldhb, L-lactate dehydrogenase B chain (Q9YGL2; physiological direction left-to-right and right-to-left; by similarity)
- Bacillus anthracis: ldh2, L-lactate dehydrogenase 2 (Q81K80; by sequence model); ldh1, L-lactate dehydrogenase 1 (Q81RW4; by sequence model); ldh3, L-lactate dehydrogenase 3 (Q81XJ7; by sequence model)
- Bacillus caldolyticus: ldh, L-lactate dehydrogenase (Q59244; by sequence model)
- Bacillus caldotenax: ldh, L-lactate dehydrogenase (P10655; by sequence model)
- Bacillus cereus (strain ATCC 10987 / NRS 248): ldh1, L-lactate dehydrogenase 1 (P62047; by sequence model); ldh2, L-lactate dehydrogenase 2 (P62048; by sequence model); ldh3, L-lactate dehydrogenase 3 (P62049; by sequence model)
- Bacillus cereus (strain ATCC 14579 / DSM 31 / CCUG 7414 / JCM 2152 / NBRC 15305 / NCIMB 9373 / NCTC 2599 / NRRL B-3711): ldh3, L-lactate dehydrogenase 3 (Q815X8; by sequence model); ldh2, L-lactate dehydrogenase 2 (Q816G3; by sequence model); ldh1, L-lactate dehydrogenase 1 (Q81EP4; by sequence model)
- Bacillus cereus (strain ZK / E33L): ldh3, L-lactate dehydrogenase 3 (Q631X2; by sequence model); ldh2, L-lactate dehydrogenase 2 (Q632G8; by sequence model); ldh1, L-lactate dehydrogenase 1 (Q63CN1; by sequence model)
- Bacillus licheniformis (strain ATCC 14580 / DSM 13 / JCM 2505 / CCUG 7422 / NBRC 12200 / NCIMB 9375 / NCTC 10341 / NRRL NRS-1264 / Gibson 46): ldh, L-lactate dehydrogenase (Q65NP0; by sequence model)
- Bacillus pumilus (strain SAFR-032): ldh, L-lactate dehydrogenase (A8F9Q8; by sequence model)
- Bacillus subtilis (strain 168): ldh, L-lactate dehydrogenase (P13714; by sequence model)
- Bacillus thuringiensis subsp. konkukian (strain 97-27): ldh3, L-lactate dehydrogenase 3 (Q6HBQ8; by sequence model); ldh2, L-lactate dehydrogenase 2 (Q6HC14; by sequence model); ldh1, L-lactate dehydrogenase 1 (Q6HK31; by sequence model)
- Bacillus velezensis (strain DSM 23117 / BGSC 10A6 / LMG 26770 / FZB42) (Bacillus amyloliquefaciens subsp. plantarum): ldh, L-lactate dehydrogenase (A7Z152; by sequence model)
- Bifidobacterium animalis subsp. lactis (strain AD011): ldh, L-lactate dehydrogenase (B8DSV5; by sequence model)
- Bifidobacterium longum (strain NCC 2705): ldh2, L-lactate dehydrogenase 2 (P0CW93; by sequence model); ldh1, L-lactate dehydrogenase 1 (P59050; by sequence model)
- Bifidobacterium longum subsp. longum (strain ATCC 15707 / DSM 20219 / JCM 1217 / NCTC 11818 / E194b): ldh2, L-lactate dehydrogenase 2 (E8ME30; by sequence model); ldh1, L-lactate dehydrogenase 1 (E8MJ15; by sequence model)
- Borrelia garinii subsp. bavariensis (strain ATCC BAA-2496 / DSM 23469 / PBi) (Borreliella bavariensis): ldh, L-lactate dehydrogenase (Q662S5; by sequence model)
- Borrelia hermsii (strain HS1 / DAH): ldh, L-lactate dehydrogenase (B2S1S1; by sequence model)
- Borrelia turicatae (strain 91E135): ldh, L-lactate dehydrogenase (A1QYN6; by sequence model)
- Borreliella afzelii (strain PKo) (Borrelia afzelii): ldh, L-lactate dehydrogenase (Q0SP77; by sequence model)
- Borreliella burgdorferi (strain ATCC 35210 / DSM 4680 / CIP 102532 / B31) (Borrelia burgdorferi): ldh, L-lactate dehydrogenase (O51114; by sequence model)
- Borreliella burgdorferi (strain ZS7) (Borrelia burgdorferi): ldh, L-lactate dehydrogenase (B7J121; by sequence model)
- Bos grunniens (Wild yak) (Bos mutus grunniens): LDHA, L-lactate dehydrogenase A chain (A0A1F3; physiological direction left-to-right and right-to-left; by similarity)
- Bos taurus (Bovine): LDHA, L-lactate dehydrogenase A chain (P19858; physiological direction left-to-right and right-to-left; by similarity); LDHAL6B, L-lactate dehydrogenase A-like 6B (Q3T056; by similarity); LDHB, L-lactate dehydrogenase B chain (Q5E9B1; physiological direction left-to-right and right-to-left; by similarity)
- Botryococcus braunii (Green alga): L-lactate dehydrogenase (P93052)
- Caenorhabditis elegans: ldh-1, L-lactate dehydrogenase (Q27888)
- Caiman crocodilus apaporiensis (Rio Apaporis caiman): LDHB, L-lactate dehydrogenase B chain (Q98SL1; physiological direction left-to-right and right-to-left; by similarity); LDHA, L-lactate dehydrogenase A chain (Q98SL2; physiological direction left-to-right and right-to-left; by similarity)
- Chaenocephalus aceratus (Blackfin icefish) (Chaenichthys aceratus): ldha, L-lactate dehydrogenase A chain (P69080; physiological direction left-to-right and right-to-left; by similarity)
- Champsocephalus gunnari (Mackerel icefish): ldha, L-lactate dehydrogenase A chain (O93541; physiological direction left-to-right and right-to-left; by similarity)
- Chionodraco rastrospinosus (Ocellated icefish): ldha, L-lactate dehydrogenase A chain (P69081; physiological direction left-to-right and right-to-left; by similarity)
- Chloroherpeton thalassium (strain ATCC 35110 / GB-78): ldh, L-lactate dehydrogenase (B3QX21; by sequence model)
- Clostridium acetobutylicum (strain ATCC 824 / DSM 792 / JCM 1419 / IAM 19013 / LMG 5710 / NBRC 13948 / NRRL B-527 / VKM B-1787 / 2291 / W): ldh2, L-lactate dehydrogenase 2 (Q97DC6; by sequence model); ldh1, L-lactate dehydrogenase 1 (Q97MD1; by sequence model)
- Clostridium botulinum (strain 657 / Type Ba4): ldh, L-lactate dehydrogenase (C3KVF0; by sequence model)
- Clostridium botulinum (strain ATCC 19397 / Type A): ldh, L-lactate dehydrogenase (A7FU32; by sequence model)
- Clostridium botulinum (strain Hall / ATCC 3502 / NCTC 13319 / Type A): ldh, L-lactate dehydrogenase (A5I1Z6; by sequence model)
- Clostridium botulinum (strain Kyoto / Type A2): ldh, L-lactate dehydrogenase (C1FMZ1; by sequence model)
- Clostridium botulinum (strain Langeland / NCTC 10281 / Type F): ldh, L-lactate dehydrogenase (A7GDK3; by sequence model)
- Clostridium botulinum (strain Loch Maree / Type A3): ldh, L-lactate dehydrogenase (B1L1N3; by sequence model)
- Clostridium botulinum (strain Okra / Type B1): ldh, L-lactate dehydrogenase (B1IKX1; by sequence model)
- Clostridium perfringens (strain 13 / Type A): ldh, L-lactate dehydrogenase (Q8XP62; by sequence model)
- Clostridium perfringens (strain ATCC 13124 / DSM 756 / JCM 1290 / NCIMB 6125 / NCTC 8237 / Type A): ldh, L-lactate dehydrogenase (Q0TUX8; by sequence model)
- Clostridium perfringens (strain SM101 / Type A): ldh, L-lactate dehydrogenase (Q0SWR1; by sequence model)
- Clostridium tetani (strain Massachusetts / E88): ldh, L-lactate dehydrogenase (Q892U0; by sequence model)
- Columba livia (Rock dove): LDHB, L-lactate dehydrogenase B chain (Q9PW04; physiological direction left-to-right and right-to-left; by similarity); LDHA, L-lactate dehydrogenase A chain (Q9PW07; physiological direction left-to-right and right-to-left; by similarity)
- Corynebacterium diphtheriae (strain ATCC 700971 / NCTC 13129 / Biotype gravis): ldh, L-lactate dehydrogenase (P62050; by sequence model)
- Corynebacterium efficiens (strain DSM 44549 / YS-314 / AJ 12310 / JCM 11189 / NBRC 100395): ldh, L-lactate dehydrogenase (Q8FLV6; by sequence model)
- Corynebacterium glutamicum (strain ATCC 13032 / DSM 20300 / JCM 1318 / BCRC 11384 / CCUG 27702 / LMG 3730 / NBRC 12168 / NCIMB 10025 / NRRL B-2784 / 534): ldh, L-lactate dehydrogenase (Q8NLN0; by sequence model)
- Corynebacterium glutamicum (strain R): ldh, L-lactate dehydrogenase (A4QHW5; by sequence model)
- Corynebacterium jeikeium (strain K411): ldh, L-lactate dehydrogenase (Q4JY42; by sequence model)
- Cupriavidus necator (strain ATCC 17699 / DSM 428 / KCTC 22496 / NCIMB 10442 / H16 / Stanier 337) (Ralstonia eutropha): ldh, L-lactate dehydrogenase (Q07251)
- Cutibacterium acnes (strain DSM 16379 / KPA171202) (Propionibacterium acnes): ldh, L-lactate dehydrogenase (Q6A9C3; by sequence model)
- Cyprinus carpio (Common carp): ldha, L-lactate dehydrogenase A chain (Q9W7K5)
- Danio rerio (Zebrafish) (Brachydanio rerio): ldhbb, L-lactate dehydrogenase B-B chain (Q6DGK2; by similarity); ldhba, L-lactate dehydrogenase B-A chain (Q9PVK4); ldha, L-lactate dehydrogenase A chain (Q9PVK5; physiological direction left-to-right and right-to-left; by similarity)
- Desulforamulus reducens (strain ATCC BAA-1160 / DSM 100696 / MI-1) (Desulfotomaculum reducens): ldh, L-lactate dehydrogenase (A4J898; by sequence model)
- Dissostichus eleginoides (Patagonian toothfish) (Dissostichus amissus): ldha, L-lactate dehydrogenase A chain (Q9PW61; physiological direction left-to-right and right-to-left; by similarity)
- Dissostichus mawsoni (Antarctic cod): ldha, L-lactate dehydrogenase A chain (O93544; physiological direction left-to-right and right-to-left; by similarity)
- Drosophila melanogaster (Fruit fly): Ldh, L-lactate dehydrogenase (Q95028)
- Eleginops maclovinus (Patagonian blennie) (Eleginus maclovinus): ldha, L-lactate dehydrogenase A chain (O93542; physiological direction left-to-right and right-to-left; by similarity)
- Enterococcus faecalis (strain ATCC 700802 / V583): ldh2, L-lactate dehydrogenase 2 (Q838C9; by sequence model); ldh1, L-lactate dehydrogenase 1 (Q839C1; by sequence model)
- Fervidobacterium nodosum (strain ATCC 35602 / DSM 5306 / Rt17-B1): ldh, L-lactate dehydrogenase (A7HM89; by sequence model)
- Fundulus heteroclitus (Killifish) (Mummichog): ldhb, L-lactate dehydrogenase B chain (P20373; physiological direction left-to-right and right-to-left; by similarity); ldhc, L-lactate dehydrogenase C chain (Q06176; physiological direction left-to-right and right-to-left; by similarity); ldha, L-lactate dehydrogenase A chain (Q92055; physiological direction left-to-right and right-to-left; by similarity)
- Fundulus parvipinnis (California killifish): ldhb, L-lactate dehydrogenase B chain (P42122; physiological direction left-to-right and right-to-left; by similarity)
- Fusobacterium nucleatum subsp. nucleatum (strain ATCC 25586 / DSM 15643 / BCRC 10681 / CIP 101130 / JCM 8532 / KCTC 2640 / LMG 13131 / VPI 4355): ldh, L-lactate dehydrogenase (Q8RED8; by sequence model)
- Gallus gallus (Chicken): LDHB, L-lactate dehydrogenase B chain (P00337; physiological direction left-to-right and right-to-left; by similarity); LDHA, L-lactate dehydrogenase A chain (P00340; physiological direction left-to-right and right-to-left; by similarity)
- Geobacillus kaustophilus (strain HTA426): ldh, L-lactate dehydrogenase (Q5L2S0; by sequence model)
- Geobacillus sp. (strain WCH70): ldh, L-lactate dehydrogenase (C5D5V2; by sequence model)
- Geobacillus stearothermophilus (Bacillus stearothermophilus): ldh, L-lactate dehydrogenase (P00344; curator inference; PMID:3580377)
- Geobacillus thermodenitrificans (strain NG80-2): ldh, L-lactate dehydrogenase (A4IKL5; by sequence model)
- Geotalea daltonii (strain DSM 22248 / JCM 15807 / FRC-32) (Geobacter daltonii): ldh, L-lactate dehydrogenase (B9LZ61; by sequence model)
- Gillichthys mirabilis (Long-jawed mudsucker): ldha, L-lactate dehydrogenase A chain (P69083; physiological direction left-to-right and right-to-left; by similarity)
- Gillichthys seta (Shortjaw mudsucker): ldha, L-lactate dehydrogenase A chain (P69084; physiological direction left-to-right and right-to-left; by similarity)
- Gillisella ampelina (strain ATCC BAA-846 / DSM 112012 / S4) (Agrobacterium vitis): ldh, L-lactate dehydrogenase (B9JTR0; by sequence model)
- Gloeobacter violaceus (strain ATCC 29082 / PCC 7421): ldh, L-lactate dehydrogenase (Q7NG49; by sequence model)
- Gobionotothen gibberifrons (Humped rockcod) (Notothenia gibberifrons): ldha, L-lactate dehydrogenase A chain (O93540; physiological direction left-to-right and right-to-left; by similarity)
- Halalkalibacterium halodurans (strain ATCC BAA-125 / DSM 18197 / FERM 7344 / JCM 9153 / C-125) (Bacillus halodurans): ldh, L-lactate dehydrogenase (Q9K5Z8; by sequence model)
- Harpagifer antarcticus (Antarctic spiny plunderfish): ldha, L-lactate dehydrogenase A chain (O93537; physiological direction left-to-right and right-to-left; by similarity)
- Hordeum vulgare (Barley): L-lactate dehydrogenase A (P22988); L-lactate dehydrogenase B (P22989)
- Kosmotoga olearia (strain ATCC BAA-1733 / DSM 21960 / TBF 19.5.1): ldh, L-lactate dehydrogenase (C5CGP2; by sequence model)
- Lactiplantibacillus plantarum (strain ATCC BAA-793 / NCIMB 8826 / WCFS1) (Lactobacillus plantarum): ldh1, L-lactate dehydrogenase 1 (P56512; by sequence model); ldh2, L-lactate dehydrogenase 2 (P59390; by sequence model)
- Lactobacillus acidophilus (strain ATCC 700396 / NCK56 / N2 / NCFM): ldh2, L-lactate dehydrogenase 2 (Q5FKK7; by sequence model); ldh1, L-lactate dehydrogenase 1 (Q5FMB0; by sequence model)
- Lactobacillus delbrueckii subsp. bulgaricus (strain ATCC BAA-365 / Lb-18): ldh, L-lactate dehydrogenase (Q04CN9; by sequence model)
- Lactobacillus johnsonii (strain CNCM I-12250 / La1 / NCC 533): ldh1, L-lactate dehydrogenase 1 (P62052; by sequence model); ldh2, L-lactate dehydrogenase 2 (P62053; by sequence model)
- Lactococcus lactis subsp. cremoris (Streptococcus cremoris): ldh1, L-lactate dehydrogenase 1 (P04034; by sequence model); ldh2, L-lactate dehydrogenase 2 (P0C2T6; by sequence model)
- Lactococcus lactis subsp. cremoris (strain MG1363): ldh, L-lactate dehydrogenase (P0CI34; by sequence model)
- Lactococcus lactis subsp. lactis (strain IL1403) (Streptococcus lactis): ldh1, L-lactate dehydrogenase 1 (Q01462; by sequence model); ldh3, L-lactate dehydrogenase 3 (Q9CGG8; by sequence model); ldh2, L-lactate dehydrogenase 2 (Q9CII4; by sequence model)
- Latilactobacillus sakei (Lactobacillus sakei): ldh, L-lactate dehydrogenase (P50934; by sequence model)
- Latilactobacillus sakei subsp. sakei (strain 23K) (Lactobacillus sakei subsp. sakei): ldh, L-lactate dehydrogenase (Q38V71; by sequence model)
- Ligilactobacillus salivarius (strain UCC118) (Lactobacillus salivarius): ldh, L-lactate dehydrogenase (Q1WSG2; by sequence model)
- Limosilactobacillus fermentum (strain NBRC 3956 / LMG 18251) (Lactobacillus fermentum): ldh, L-lactate dehydrogenase (B2GBW0; by sequence model)
- Limosilactobacillus reuteri (Lactobacillus reuteri): ldh, L-lactate dehydrogenase (Q8GMJ0; by sequence model)
- Lindbergichthys nudifrons (Gaudy notothen) (Lepidonotothen nudifrons): ldha, L-lactate dehydrogenase A chain (O93545; physiological direction left-to-right and right-to-left; by similarity)
- Listeria innocua serovar 6a (strain ATCC BAA-680 / CLIP 11262): ldh2, L-lactate dehydrogenase 2 (Q92BI0; by sequence model); ldh1, L-lactate dehydrogenase 1 (Q92F65; by sequence model)
- Listeria monocytogenes serotype 4b (strain F2365): ldh2, L-lactate dehydrogenase 2 (Q71ZD6; by sequence model); ldh1, L-lactate dehydrogenase 1 (Q724K3; by sequence model)
- Listeria monocytogenes serovar 1/2a (strain ATCC BAA-679 / EGD-e): ldh1, L-lactate dehydrogenase 1 (P33380; by sequence model); ldh2, L-lactate dehydrogenase 2 (Q8Y6Z6; by sequence model)
- Lycodichthys dearborni (Antarctic eelpout) (Rhigophila dearborni): ldha, L-lactate dehydrogenase A chain (Q9PW58; physiological direction left-to-right and right-to-left; by similarity)
- Macaca fascicularis (Crab-eating macaque) (Cynomolgus monkey): LDHB, L-lactate dehydrogenase B chain (Q4R5B6; physiological direction left-to-right and right-to-left; by similarity); LDHAL6B, L-lactate dehydrogenase A-like 6B (Q4R816; by similarity); LDHA, L-lactate dehydrogenase A chain (Q9BE24; physiological direction left-to-right and right-to-left; by similarity)
- Macrococcoides caseolyticum (strain JCSC5402) (Macrococcus caseolyticus): ldh, L-lactate dehydrogenase (B9E9F9; by sequence model)
- Malacoplasma penetrans (strain HF-2) (Mycoplasma penetrans): ldh, L-lactate dehydrogenase (Q8EUG3; by sequence model)
- Mesomycoplasma hyopneumoniae (Mycoplasma hyopneumoniae): ldh, L-lactate dehydrogenase (P0C0J4; by sequence model)
- Mesomycoplasma hyopneumoniae (strain 232) (Mycoplasma hyopneumoniae): ldh, L-lactate dehydrogenase (P0C0J2; by sequence model)
- Mesomycoplasma hyopneumoniae (strain 7448) (Mycoplasma hyopneumoniae): ldh, L-lactate dehydrogenase (Q4A8M8; by sequence model)
- Mesomycoplasma hyopneumoniae (strain J / ATCC 25934 / NCTC 10110) (Mycoplasma hyopneumoniae): ldh, L-lactate dehydrogenase (P0C0J3; by sequence model)
- Mesoplasma florum (strain ATCC 33453 / NBRC 100688 / NCTC 11704 / L1) (Acholeplasma florum): ldh, L-lactate dehydrogenase (Q6F0L9; by sequence model)
- Monodelphis domestica (Gray short-tailed opossum): LDHB, L-lactate dehydrogenase B chain (Q9XT86; physiological direction left-to-right and right-to-left; by similarity); LDHA, L-lactate dehydrogenase A chain (Q9XT87; physiological direction left-to-right and right-to-left; by similarity)
- Moorella thermoacetica (strain ATCC 39073 / JCM 9320): ldh, L-lactate dehydrogenase (Q2RHG3; by sequence model)
- Mycoplasma capricolum subsp. capricolum (strain California kid / ATCC 27343 / NCTC 10154): ldh, L-lactate dehydrogenase (Q2SS50; by sequence model)
- Mycoplasma mobile (strain ATCC 43663 / 163K / NCTC 11711) (Mesomycoplasma mobile): ldh, L-lactate dehydrogenase (Q6KIP9; by sequence model)
- Mycoplasma mycoides subsp. mycoides SC (strain CCUG 32753 / NCTC 10114 / PG1): ldh, L-lactate dehydrogenase (P62054; by sequence model)
- Mycoplasmoides gallisepticum (strain R(low / passage 15 / clone 2)) (Mycoplasma gallisepticum): ldh, L-lactate dehydrogenase (O52354; by sequence model)
- Mycoplasmoides genitalium (strain ATCC 33530 / DSM 19775 / NCTC 10195 / G37) (Mycoplasma genitalium): ldh, L-lactate dehydrogenase (P47698; by sequence model)
- Mycoplasmoides pneumoniae (strain ATCC 29342 / M129 / Subtype 1) (Mycoplasma pneumoniae): ldh, L-lactate dehydrogenase (P78007; by sequence model)
- Mycoplasmopsis pulmonis (strain UAB CTIP) (Mycoplasma pulmonis): ldh, L-lactate dehydrogenase (Q98PG4; by sequence model)
- Nitratidesulfovibrio vulgaris (strain ATCC 29579 / DSM 644 / CCUG 34227 / NCIMB 8303 / VKM B-1760 / Hildenborough) (Desulfovibrio vulgaris): ldh, L-lactate dehydrogenase (P62051; by sequence model)
- Nitratidesulfovibrio vulgaris (strain DP4) (Desulfovibrio vulgaris): ldh, L-lactate dehydrogenase (A1VG02; by sequence model)
- Notothenia angustata (Rockcod): ldha, L-lactate dehydrogenase A chain (P69085; physiological direction left-to-right and right-to-left; by similarity)
- Notothenia neglecta (Yellowbelly rockcod) (Notothenia coriiceps neglecta): ldha, L-lactate dehydrogenase A chain (O93539; physiological direction left-to-right and right-to-left; by similarity)
- Oceanobacillus iheyensis (strain DSM 14371 / CIP 107618 / JCM 11309 / KCTC 3954 / HTE831): ldh, L-lactate dehydrogenase (Q8ELF0; by sequence model)
- Oryctolagus cuniculus (Rabbit): LDHB, L-lactate dehydrogenase B chain (P13490; physiological direction left-to-right and right-to-left; by similarity); LDHA, L-lactate dehydrogenase A chain (P13491; physiological direction left-to-right and right-to-left; by similarity)
- Pagothenia borchgrevinki (Bald rockcod) (Trematomus borchgrevinki): ldha, L-lactate dehydrogenase A chain (P69086; physiological direction left-to-right and right-to-left; by similarity)
- Pan troglodytes (Chimpanzee): LDHB, L-lactate dehydrogenase B chain (A5A6N7; physiological direction left-to-right and right-to-left; by similarity); LDHA, L-lactate dehydrogenase A chain (Q5R1W9; physiological direction left-to-right and right-to-left; by similarity)
- Parachaenichthys charcoti (Charcot's dragonfish) (Chaenichthys charcoti): ldha, L-lactate dehydrogenase A chain (O93538; physiological direction left-to-right and right-to-left; by similarity)
- Paranotothenia magellanica (Maori cod) (Gadus magellanicus): ldha, L-lactate dehydrogenase A chain (O93543; physiological direction left-to-right and right-to-left; by similarity)
- Patagonotothen tessellata (Black southern cod) (Notothenia tessellata): ldha, L-lactate dehydrogenase A chain (O93546; physiological direction left-to-right and right-to-left; by similarity)
- Pediococcus pentosaceus (strain ATCC 25745 / CCUG 21536 / LMG 10740 / 183-1w): ldh, L-lactate dehydrogenase (Q03DZ7; by sequence model)
- Pelodiscus sinensis japonicus (Chinese soft-shelled turtle): LDHB, L-lactate dehydrogenase B chain (Q98SK9; physiological direction left-to-right and right-to-left; by similarity); LDHA, L-lactate dehydrogenase A chain (Q98SL0; physiological direction left-to-right and right-to-left; by similarity)
- Peribacillus psychrosaccharolyticus (Bacillus psychrosaccharolyticus): ldh1, L-lactate dehydrogenase 1 (P14561; by sequence model); ldh2, L-lactate dehydrogenase 2 (P20619; by sequence model)
- Petromyzon marinus (Sea lamprey): L-lactate dehydrogenase (P33571)
- Petrotoga mobilis (strain DSM 10674 / SJ95): ldh, L-lactate dehydrogenase (A9BGZ9; by sequence model)
- Plasmodium berghei: L-lactate dehydrogenase (P84793; by similarity)
- Plasmodium falciparum: L-lactate dehydrogenase (P13774; by sequence model)
- Plasmodium falciparum (isolate CDC / Honduras): L-lactate dehydrogenase (Q27743)
- Polypterus senegalus (Senegal bichir): ldhb, L-lactate dehydrogenase B chain (Q1EG91; physiological direction left-to-right and right-to-left; by similarity)
- Pongo abelii (Sumatran orangutan) (Pongo pygmaeus abelii): LDHA, L-lactate dehydrogenase A chain (Q5R5F0; physiological direction left-to-right and right-to-left; by similarity)
- Priestia megaterium (Bacillus megaterium): ldh, L-lactate dehydrogenase (P00345; by sequence model)
- Pseudothermotoga lettingae (strain ATCC BAA-301 / DSM 14385 / NBRC 107922 / TMO) (Thermotoga lettingae): ldh, L-lactate dehydrogenase (A8F6M1; by sequence model)
- Python regius (Ball python) (Boa regia): LDHA, L-lactate dehydrogenase A chain (Q9W7L3; physiological direction left-to-right and right-to-left; by similarity)
- Rattus norvegicus (Rat): Ldha, L-lactate dehydrogenase A chain (P04642; physiological direction left-to-right and right-to-left; by similarity); Ldhc, L-lactate dehydrogenase C chain (P19629; physiological direction left-to-right and right-to-left; by similarity); Ldhb, L-lactate dehydrogenase B chain (P42123; physiological direction left-to-right and right-to-left; by similarity)
- Rhinogobiops nicholsii (Blackeye goby) (Coryphopterus nicholsi): ldha, L-lactate dehydrogenase A chain (O93401; physiological direction left-to-right and right-to-left; by similarity)
- Rhizopus oryzae (Mucormycosis agent) (Rhizopus arrhizus var. delemar): LDHB, L-lactate dehydrogenase B (Q9P4B5; by sequence model); LDHA, L-lactate dehydrogenase A (Q9P4B6; by sequence model)
- Salinibacter ruber (strain DSM 13855 / M31): ldh, L-lactate dehydrogenase (Q2S4R2; by sequence model)
- Sceloporus undulatus (Eastern fence lizard) (Stellio undulatus): LDHB, L-lactate dehydrogenase B chain (Q9W7L4; physiological direction left-to-right and right-to-left; by similarity); LDHA, L-lactate dehydrogenase A chain (Q9W7L5; physiological direction left-to-right and right-to-left; by similarity)
- Sceloporus woodi (Florida scrub lizard): LDHA, L-lactate dehydrogenase A chain (P79912; physiological direction left-to-right and right-to-left; by similarity); LDHB, L-lactate dehydrogenase B chain (P79913; physiological direction left-to-right and right-to-left; by similarity)
- Schizosaccharomyces pombe (strain 972 / ATCC 24843) (Fission yeast): SPAC186.08c, Probable L-lactate dehydrogenase (Q9P7P7)
- Shouchella clausii (strain KSM-K16) (Alkalihalobacillus clausii): ldh, L-lactate dehydrogenase (Q5WE04; by sequence model)
- Sphyraena argentea (Pacific barracuda): ldha, L-lactate dehydrogenase A chain (O13276; physiological direction left-to-right and right-to-left; by similarity)
- Sphyraena idiastes (Pelican barracuda): ldha, L-lactate dehydrogenase A chain (O13277; physiological direction left-to-right and right-to-left; by similarity)
- Sphyraena lucasana (Lucas barracuda): ldha, L-lactate dehydrogenase A chain (O13278; physiological direction left-to-right and right-to-left; by similarity)
- Squalus acanthias (Spiny dogfish): ldha, L-lactate dehydrogenase A chain (P00341; physiological direction left-to-right and right-to-left; by similarity); ldhb, L-lactate dehydrogenase B chain (Q9YI05; physiological direction left-to-right and right-to-left; by similarity)
- Staphylococcus aureus (strain COL): ldh2, L-lactate dehydrogenase 2 (Q5HCV0; by sequence model); ldh1, L-lactate dehydrogenase 1 (Q5HJD7; by sequence model)
- Staphylococcus aureus (strain JH1): ldh1, L-lactate dehydrogenase 1 (A6TY25; by sequence model); ldh2, L-lactate dehydrogenase 2 (A6U4Y2; by sequence model)
- Staphylococcus aureus (strain JH9): ldh1, L-lactate dehydrogenase 1 (A5IPA9; by sequence model); ldh2, L-lactate dehydrogenase 2 (A5IW27; by sequence model)
- Staphylococcus aureus (strain MRSA252): ldh2, L-lactate dehydrogenase 2 (Q6GDK1; by sequence model); ldh1, L-lactate dehydrogenase 1 (Q6GK73; by sequence model)
- Staphylococcus aureus (strain MSSA476): ldh2, L-lactate dehydrogenase 2 (Q6G674; by sequence model); ldh1, L-lactate dehydrogenase 1 (Q6GCN4; by sequence model)
- Staphylococcus aureus (strain MW2): ldh1, L-lactate dehydrogenase 1 (P65257; by sequence model); ldh2, L-lactate dehydrogenase 2 (Q8NUM9; by sequence model)
- Staphylococcus aureus (strain Mu3 / ATCC 700698): ldh1, L-lactate dehydrogenase 1 (A7WXP7; by sequence model); ldh2, L-lactate dehydrogenase 2 (A7X6Y1; by sequence model)
- Staphylococcus aureus (strain Mu50 / ATCC 700699): ldh1, L-lactate dehydrogenase 1 (P65255; by sequence model); ldh2, L-lactate dehydrogenase 2 (P65258; by sequence model)
- Staphylococcus aureus (strain N315): ldh1, L-lactate dehydrogenase 1 (P65256; by sequence model); ldh2, L-lactate dehydrogenase 2 (P99119; by sequence model)
- Staphylococcus aureus (strain NCTC 8325 / PS 47): ldh2, L-lactate dehydrogenase 2 (Q2G1Y5; by sequence model); ldh1, L-lactate dehydrogenase 1 (Q2G218; by sequence model)
- Staphylococcus aureus (strain Newman): ldh1, L-lactate dehydrogenase 1 (A6QDL6; by sequence model); ldh2, L-lactate dehydrogenase 2 (A6QK89; by sequence model)
- Staphylococcus aureus (strain USA300 / TCH1516): ldh1, L-lactate dehydrogenase 1 (A8Z0K3; by sequence model); ldh2, L-lactate dehydrogenase 2 (P0C7U6; by sequence model)
- Staphylococcus aureus (strain USA300): ldh2, L-lactate dehydrogenase 2 (Q2FDQ7; by sequence model); ldh1, L-lactate dehydrogenase 1 (Q2FK29; by sequence model)
- Staphylococcus aureus (strain bovine RF122 / ET3-1): ldh1, L-lactate dehydrogenase 1 (Q2YV38; by sequence model); ldh2, L-lactate dehydrogenase 2 (Q2YWF6; by sequence model)
- Staphylococcus carnosus (strain TM300): ldh, L-lactate dehydrogenase (B9DN51; by sequence model)
- Staphylococcus epidermidis (strain ATCC 12228 / FDA PCI 1200): ldh, L-lactate dehydrogenase (Q8CMZ0; by sequence model)
- Staphylococcus epidermidis (strain ATCC 35984 / DSM 28319 / BCRC 17069 / CCUG 31568 / BM 3577 / RP62A): ldh, L-lactate dehydrogenase (Q5HL31; by sequence model)
- Staphylococcus haemolyticus (strain JCSC1435): ldh, L-lactate dehydrogenase (Q4L941; by sequence model)
- Staphylococcus saprophyticus subsp. saprophyticus (strain ATCC 15305 / DSM 20229 / NCIMB 8711 / NCTC 7292 / S-41): ldh, L-lactate dehydrogenase (Q49YJ3; by sequence model)
- Streptococcus agalactiae serotype III (strain NEM316): ldh, L-lactate dehydrogenase (Q8E5N4; by sequence model)
- Streptococcus agalactiae serotype Ia (strain ATCC 27591 / A909 / CDC SS700): ldh, L-lactate dehydrogenase (Q3K1C8; by sequence model)
- Streptococcus agalactiae serotype V (strain ATCC BAA-611 / 2603 V/R): ldh, L-lactate dehydrogenase (Q8DZY3; by sequence model)
- Streptococcus equi subsp. equi (strain 4047): ldh, L-lactate dehydrogenase (C0M7H8; by sequence model)
- Streptococcus equi subsp. zooepidemicus (strain H70): ldh, L-lactate dehydrogenase (C0MFB5; by sequence model)
- Streptococcus equi subsp. zooepidemicus (strain MGCS10565): ldh, L-lactate dehydrogenase (B4U309; by sequence model)
- Streptococcus equinus (Streptococcus bovis): ldh, L-lactate dehydrogenase (Q59828; by sequence model)
- Streptococcus gordonii (strain Challis / ATCC 35105 / BCRC 15272 / CH1 / DL1 / V288): ldh, L-lactate dehydrogenase (A8AXK9; by sequence model)
- Streptococcus mutans serotype c (strain ATCC 700610 / UA159): ldh, L-lactate dehydrogenase (P26283; by sequence model)
- Streptococcus pneumoniae (strain 70585): ldh, L-lactate dehydrogenase (C1C7I6; by sequence model)
- Streptococcus pneumoniae (strain ATCC 700669 / Spain 23F-1): ldh, L-lactate dehydrogenase (B8ZQ84; by sequence model)
- Streptococcus pneumoniae (strain ATCC BAA-255 / R6): ldh, L-lactate dehydrogenase (P0A3N0; by sequence model)
- Streptococcus pneumoniae (strain Hungary19A-6): ldh, L-lactate dehydrogenase (B1IC17; by sequence model)
- Streptococcus pneumoniae (strain JJA): ldh, L-lactate dehydrogenase (C1CEH8; by sequence model)
- Streptococcus pneumoniae (strain P1031): ldh, L-lactate dehydrogenase (C1CKW1; by sequence model)
- Streptococcus pneumoniae (strain Taiwan19F-14): ldh, L-lactate dehydrogenase (C1CR83; by sequence model)
- Streptococcus pneumoniae serotype 19F (strain G54): ldh, L-lactate dehydrogenase (B5E4V6; by sequence model)
- Streptococcus pneumoniae serotype 2 (strain D39 / NCTC 7466): ldh, L-lactate dehydrogenase (Q04K99; by sequence model)
- Streptococcus pneumoniae serotype 4 (strain ATCC BAA-334 / TIGR4): ldh, L-lactate dehydrogenase (P0A3M9; by sequence model)
- Streptococcus pyogenes serotype M1: ldh, L-lactate dehydrogenase (P65259; by sequence model)
- Streptococcus pyogenes serotype M12 (strain MGAS2096): ldh, L-lactate dehydrogenase (Q1JBQ9; by sequence model)
- Streptococcus pyogenes serotype M12 (strain MGAS9429): ldh, L-lactate dehydrogenase (Q1JLP1; by sequence model)
- Streptococcus pyogenes serotype M18 (strain MGAS8232): ldh, L-lactate dehydrogenase (P65261; by sequence model)
- Streptococcus pyogenes serotype M2 (strain MGAS10270): ldh, L-lactate dehydrogenase (Q1JGU2; by sequence model)
- Streptococcus pyogenes serotype M28 (strain MGAS6180): ldh, L-lactate dehydrogenase (Q48TK0; by sequence model)
- Streptococcus pyogenes serotype M3 (strain ATCC BAA-595 / MGAS315): ldh, L-lactate dehydrogenase (P0DC18; by sequence model)
- Streptococcus pyogenes serotype M3 (strain SSI-1): ldh, L-lactate dehydrogenase (P0DC19; by sequence model)
- Streptococcus pyogenes serotype M4 (strain MGAS10750): ldh, L-lactate dehydrogenase (Q1J6L1; by sequence model)
- Streptococcus pyogenes serotype M49 (strain NZ131): ldh, L-lactate dehydrogenase (B5XLJ8; by sequence model)
- Streptococcus pyogenes serotype M5 (strain Manfredo): ldh, L-lactate dehydrogenase (A2REG9; by sequence model)
- Streptococcus pyogenes serotype M6 (strain ATCC BAA-946 / MGAS10394): ldh, L-lactate dehydrogenase (Q5XC59; by sequence model)
- Streptococcus sanguinis (strain SK36): ldh, L-lactate dehydrogenase (A3CN70; by sequence model)
- Streptococcus suis (strain 05ZYH33): ldh, L-lactate dehydrogenase (A4VVA3; by sequence model)
- Streptococcus suis (strain 98HAH33): ldh, L-lactate dehydrogenase (A4W1K6; by sequence model)
- Streptococcus thermophilus: ldh, L-lactate dehydrogenase (Q60009; by sequence model)
- Streptococcus thermophilus (strain ATCC BAA-250 / LMG 18311): ldh, L-lactate dehydrogenase (Q5M3T6; by sequence model)
- Streptococcus thermophilus (strain ATCC BAA-491 / LMD-9): ldh, L-lactate dehydrogenase (Q03K30; by sequence model)
- Streptococcus thermophilus (strain CNRZ 1066): ldh, L-lactate dehydrogenase (Q5LZ83; by sequence model)
- Streptococcus uberis (strain ATCC BAA-854 / 0140J): ldh, L-lactate dehydrogenase (B9DS53; by sequence model)
- Sus scrofa (Pig): LDHB, L-lactate dehydrogenase B chain (P00336; physiological direction left-to-right and right-to-left; by similarity); LDHA, L-lactate dehydrogenase A chain (P00339; physiological direction left-to-right and right-to-left; by similarity); LDHC, L-lactate dehydrogenase C chain (Q9TSX5; physiological direction left-to-right and right-to-left; by similarity)
- Synechococcus sp. (strain JA-2-3B'a(2-13)) (Cyanobacteria bacterium Yellowstone B-Prime): ldh, L-lactate dehydrogenase (Q2JJQ1; by sequence model)
- Synechococcus sp. (strain JA-3-3Ab) (Cyanobacteria bacterium Yellowstone A-Prime): ldh, L-lactate dehydrogenase (Q2JRH2; by sequence model)
- Thermoanaerobacter pseudethanolicus (strain ATCC 33223 / 39E) (Clostridium thermohydrosulfuricum): ldh, L-lactate dehydrogenase (B0KDA4; by sequence model)
- Thermoanaerobacter sp. (strain X514): ldh, L-lactate dehydrogenase (B0K226; by sequence model)
- Thermoanaerobacterium saccharolyticum (strain DSM 8691 / JW/SL-YS485): ldh, L-lactate dehydrogenase (Q7X5C9; by sequence model)
- Thermotoga petrophila (strain ATCC BAA-488 / DSM 13995 / JCM 10881 / RKU-1): ldh, L-lactate dehydrogenase (A5IL75; by sequence model)
- Thermotoga sp. (strain RQ2): ldh, L-lactate dehydrogenase (B1LAF5; by sequence model)
- Thermus thermophilus (strain ATCC BAA-163 / DSM 7039 / HB27): ldh, L-lactate dehydrogenase (P62055; by sequence model)
- Toxoplasma gondii: L-lactate dehydrogenase (Q27797)
- Trachemys scripta elegans (Red-eared slider turtle) (Emys elegans): LDHB, L-lactate dehydrogenase B chain (Q9PT42; physiological direction left-to-right and right-to-left; by similarity); LDHA, L-lactate dehydrogenase A chain (Q9PT43; physiological direction left-to-right and right-to-left; by similarity)
- Trematomus bernacchii (Emerald rockcod) (Pseudotrematomus bernacchii): ldha, L-lactate dehydrogenase A chain (P69082; physiological direction left-to-right and right-to-left; by similarity)
- Treponema denticola (strain ATCC 35405 / DSM 14222 / CIP 103919 / JCM 8153 / KCTC 15104): ldh, L-lactate dehydrogenase (P62056; by sequence model)
- Vulpes vulpes (Red fox): LDHC, L-lactate dehydrogenase C chain (Q29563; physiological direction left-to-right and right-to-left; by similarity)
- Xenopus laevis (African clawed frog): ldhb, L-lactate dehydrogenase B chain (P42119; physiological direction left-to-right and right-to-left; by similarity); ldha, L-lactate dehydrogenase A chain (P42120; physiological direction left-to-right and right-to-left; by similarity); ldhc, L-lactate dehydrogenase C chain (P42121; physiological direction left-to-right and right-to-left; by similarity)
- Zea mays (Maize): L-lactate dehydrogenase (P29038; by sequence model)

Literature: PMID:11821921, PMID:12867459, PMID:7887607, PMID:12967707
